Signaling without Wnt (Canonical) ( C. elegans endoderm induction Wnt signaling pathway Diagram )
Source: INOH, through Pathway Commons. Organism: Homo sapiens.
Pathway Commons derived these pairs by rule from the database's reactions. Any PMIDs belong to those reactions, and may not test the pair. Where INOH names a whole class, such as kinases, every member is listed, tested or not.

Relations between its molecules:
- Found in complexes with one another: LEF1, TLE1.
- Found in complexes with one another: LEF1, TLE2.
- Found in complexes with one another: LEF1, TLE3.
- Found in complexes with one another: LEF1, TLE4.
- Found in complexes with one another: TCF7, TLE1.
- Found in complexes with one another: TCF7, TLE2.
- Found in complexes with one another: TCF7, TLE3.
- Found in complexes with one another: TCF7, TLE4.
- Found in complexes with one another: TCF7L1, TLE1.
- Found in complexes with one another: TCF7L1, TLE2.
- Found in complexes with one another: TCF7L1, TLE3.
- Found in complexes with one another: TCF7L1, TLE4.
- Found in complexes with one another: TCF7L2, TLE1.
- Found in complexes with one another: TCF7L2, TLE2.
- Found in complexes with one another: TCF7L2, TLE3.
- Found in complexes with one another: TCF7L2, TLE4.

Genes (8): LEF1, TCF7, TCF7L1, TCF7L2, TLE1, TLE2, TLE3, TLE4